Category: Interleukin-5 (IL-5)
Organism: Homo sapiens
Source: NetPath pathway

Members (63):
- AKT1, ALOX5, ATF2, BAX, BTK, CBL, CRKL, CSF2RB, CTNNB1, DNM2, ELK1, FOXO3, GRB2, GSK3A, GSK3B, HCK, HCLS1, HRAS, ICAM3, IL2RB, IL5, IL5RA, JAK1, JAK2, JUN, LYN, MAP2K2, MAPK1, MAPK14, MAPK3, MAPK9, MEF2B, NFKB1, NFKBIA, PIK3CG, PIK3R1, PIK3R2, PLA2G4A, PRKCD, PTK2B, PTPN11, PTPN6, RAC1, RACK1, RAF1, RAP1GAP, RAPGEF1, RPS6KA1, SDCBP, SH2B2
- SHC1, SHC2, SOCS1, SOS1, SOX4, STAT1, STAT3, STAT5A, STAT5B, SYK, UNC119, VAV1, YWHAZ